MNXR103982: RE3581

Reaction: CoA-18-COOH-16E-dinor-LTE5 + H(+) + NADPH = NADP(+) + CoA-18-COOH-15E-dinor-LTE4
Mass and charge balanced.
Compounds:
- CoA-18-COOH-16E-dinor-LTE5 (MNXM164681; biggM:CE6204), C42H58N8O22P3S2, charge -5, SMILES CC(C)(COP(=O)([O-])OP(=O)([O-])OCC1OC(N2C=NC3=C2N=CN=C3N)C(O)C1OP(=O)([O-])[O-])C(O)C(=O)NCCC(=O)NCCSC(=O)C=C/C=C\C/C=C\C=C\C=C\C(SC[C@H]([NH3+])C(=O)[O-])[C@@H](O)CCCC(=O)[O-]
- H(+) (MNXM1; mnx:PROTON), H, charge 1, SMILES [H+]
- NADPH (MNXM738702; chebi:57783), C21H26N7O17P3, charge -4, SMILES NC(=O)C1=CN([C@@H]2O[C@H](COP(=O)([O-])OP(=O)([O-])OC[C@H]3O[C@@H](N4C=NC5=C4N=CN=C5N)[C@H](OP(=O)([O-])[O-])[C@@H]3O)[C@@H](O)[C@H]2O)C=CC1
- NADP(+) (MNXM5; chebi:58349), C21H25N7O17P3, charge -3, SMILES NC(=O)C1=CC=C[N+]([C@@H]2O[C@H](COP(=O)([O-])OP(=O)([O-])OC[C@H]3O[C@@H](N4C=NC5=C4N=CN=C5N)[C@H](OP(=O)([O-])[O-])[C@@H]3O)[C@@H](O)[C@H]2O)=C1
- CoA-18-COOH-15E-dinor-LTE4 (MNXM736780; biggM:CE6227), C42H60N8O22P3S2, charge -5, SMILES CC(C)(COP(=O)([O-])OP(=O)([O-])OC[C@H]1O[C@@H](N2C=NC3=C(N)N=CN=C32)[C@@H](O)[C@H]1OP(=O)([O-])[O-])C(O)C(=O)NCCC(=O)NCCSC(=O)C/C=C/CC/C=C\C=C\C=C\[C@@H](SC[C@@H]([NH3+])C(=O)[O-])[C@@H](O)CCCC(=O)[O-]

The same reaction in each source database:
- BiGG RE3581X (RE3581): Nicotinamide adenine dinucleotide phosphate + CoA-18-COOH-15E-dinor-LTE4 = H+ + Nicotinamide adenine dinucleotide phosphate - reduced + CoA-18-COOH-16E-dinor-LTE5
